Curated chemical-gene interactions, Comparative Toxicogenomics Database (part 4 of 11)
Organism: Mus musculus

- [diethyl phthalate co-treated with the compound co-treated with diisobutyl phthalate co-treated with Diethylhexyl Phthalate co-treated with butylbenzyl phthalate co-treated with diisononyl phthalate] results in decreased expression of CYP11A1 mRNA (PMID 39947446)
- [diethyl phthalate co-treated with Diethylhexyl Phthalate co-treated with the compound co-treated with diisononyl phthalate co-treated with diisobutyl phthalate co-treated with butylbenzyl phthalate] results in decreased expression of CYP11A1 mRNA (PMID 28013214)
- [diethyl phthalate co-treated with Diethylhexyl Phthalate co-treated with diisononyl phthalate co-treated with the compound co-treated with diisobutyl phthalate co-treated with butylbenzyl phthalate] results in decreased expression of CYP11A1 mRNA (PMID 39150890)
- [dimethyl phthalate co-treated with diethyl phthalate co-treated with the compound co-treated with butylbenzyl phthalate co-treated with Diethylhexyl Phthalate] results in decreased expression of CYP11A1 mRNA (PMID 35739735)
- [Nanotubes, Carbon co-treated with the compound] affects the expression of CYP11A1 mRNA (PMID 37505531)
- [diethyl phthalate co-treated with the compound co-treated with butylbenzyl phthalate co-treated with diisodecyl phthalate co-treated with bis(2-propylheptyl)phthalate co-treated with bisphenol A co-treated with 3,5,6-trichloro-2-pyridinol co-treated with 3-phenoxybenzoic acid co-treated with Dichlorodiphenyl Dichloroethylene] results in decreased expression of CYP11B1 mRNA (PMID 32518293)
- [Diethylhexyl Phthalate co-treated with the compound co-treated with butylbenzyl phthalate co-treated with 4-nonylphenol co-treated with 4-tert-octylphenol] results in increased expression of CYP17A1 mRNA (PMID 28611354, 29029336)
- [Diethylhexyl Phthalate co-treated with the compound co-treated with diethyl phthalate co-treated with diisobutyl phthalate co-treated with butylbenzyl phthalate co-treated with diisononyl phthalate] results in decreased expression of CYP17A1 mRNA (PMID 30802670)
- [Nanotubes, Carbon co-treated with the compound] affects the expression of CYP17A1 mRNA (PMID 37505531)
- [Diethylhexyl Phthalate co-treated with the compound co-treated with butylbenzyl phthalate co-treated with 4-nonylphenol co-treated with 4-tert-octylphenol] results in decreased expression of CYP19A1 mRNA (PMID 28611354, 29029336)
- [Diethylhexyl Phthalate co-treated with the compound co-treated with butylbenzyl phthalate co-treated with 4-nonylphenol co-treated with 4-tert-octylphenol] results in decreased expression of CYP19A1 protein (PMID 29029336)
- [Diethylhexyl Phthalate co-treated with diethyl phthalate co-treated with the compound co-treated with butylbenzyl phthalate co-treated with diisononyl phthalate co-treated with diisobutyl phthalate] results in decreased expression of CYP19A1 mRNA (PMID 34597818)
- [diethyl phthalate co-treated with Diethylhexyl Phthalate co-treated with the compound co-treated with diisononyl phthalate co-treated with diisobutyl phthalate co-treated with butylbenzyl phthalate] results in decreased expression of CYP19A1 mRNA (PMID 28013214)
- [the compound results in increased abundance of monobutyl phthalate] which affects the expression of CYP1B1 mRNA (PMID 34175954)
- [diethyl phthalate co-treated with Diethylhexyl Phthalate co-treated with diisononyl phthalate co-treated with the compound co-treated with diisobutyl phthalate co-treated with butylbenzyl phthalate] affects the expression of CYP26B1 mRNA (PMID 39150890)
- [diethyl phthalate co-treated with Diethylhexyl Phthalate co-treated with diisononyl phthalate co-treated with the compound co-treated with diisobutyl phthalate co-treated with butylbenzyl phthalate] affects the expression of CYP2F2 mRNA (PMID 39150890)
- [the compound co-treated with Diethylhexyl Phthalate co-treated with butylbenzyl phthalate] affects the expression of CYP4F18 protein (PMID 38995844)
- [diethyl phthalate co-treated with Diethylhexyl Phthalate co-treated with diisononyl phthalate co-treated with the compound co-treated with diisobutyl phthalate co-treated with butylbenzyl phthalate] affects the expression of D16ERTD472E mRNA (PMID 39150890)
- [diethyl phthalate co-treated with Diethylhexyl Phthalate co-treated with diisononyl phthalate co-treated with the compound co-treated with diisobutyl phthalate co-treated with butylbenzyl phthalate] affects the expression of DANCR mRNA (PMID 39150890)
- [diethyl phthalate co-treated with Diethylhexyl Phthalate co-treated with diisononyl phthalate co-treated with the compound co-treated with diisobutyl phthalate co-treated with butylbenzyl phthalate] affects the expression of DCAF12L1 mRNA (PMID 39150890)
- 4-phenylbutyric acid inhibits the reaction [the compound results in increased expression of DDIT3 protein] (PMID 26804720)
- [bisphenol A co-treated with Diethylhexyl Phthalate co-treated with diethyl phthalate co-treated with diisononyl phthalate co-treated with di-n-octyl phthalate co-treated with the compound co-treated with butylbenzyl phthalate co-treated with diisodecyl phthalate] results in increased expression of DDIT3 mRNA (PMID 37364641)
- [diethyl phthalate co-treated with Diethylhexyl Phthalate co-treated with diisononyl phthalate co-treated with the compound co-treated with diisobutyl phthalate co-treated with butylbenzyl phthalate] affects the expression of DDIT4L mRNA (PMID 39150890)
- [diethyl phthalate co-treated with Diethylhexyl Phthalate co-treated with diisononyl phthalate co-treated with the compound co-treated with diisobutyl phthalate co-treated with butylbenzyl phthalate] affects the expression of DGKB mRNA (PMID 39150890)
- [diethyl phthalate co-treated with Diethylhexyl Phthalate co-treated with diisononyl phthalate co-treated with the compound co-treated with diisobutyl phthalate co-treated with butylbenzyl phthalate] affects the expression of DGLUCY mRNA (PMID 39150890)
- [diethyl phthalate co-treated with Diethylhexyl Phthalate co-treated with diisononyl phthalate co-treated with the compound co-treated with diisobutyl phthalate co-treated with butylbenzyl phthalate] affects the expression of DHRS3 mRNA (PMID 39150890)
- [the compound co-treated with Diethylhexyl Phthalate co-treated with butylbenzyl phthalate] affects the expression of DHX8 protein (PMID 38995844)
- [Diethylhexyl Phthalate co-treated with the compound co-treated with butylbenzyl phthalate co-treated with 4-nonylphenol co-treated with 4-tert-octylphenol] results in increased expression of DIABLO mRNA (PMID 30698749)
- [Diethylhexyl Phthalate co-treated with the compound co-treated with butylbenzyl phthalate co-treated with nonylphenol co-treated with octylphenol] results in increased expression of DICER1 mRNA (PMID 33086190)
- [diethyl phthalate co-treated with Diethylhexyl Phthalate co-treated with diisononyl phthalate co-treated with the compound co-treated with diisobutyl phthalate co-treated with butylbenzyl phthalate] affects the expression of DKK2 mRNA (PMID 39150890)
- [diethyl phthalate co-treated with Diethylhexyl Phthalate co-treated with diisononyl phthalate co-treated with the compound co-treated with diisobutyl phthalate co-treated with butylbenzyl phthalate] affects the expression of DNER mRNA (PMID 39150890)
- DNMT3B protein inhibits the reaction [the compound results in decreased methylation of PTEN promoter] (PMID 30952838)
- [diethyl phthalate co-treated with Diethylhexyl Phthalate co-treated with diisononyl phthalate co-treated with the compound co-treated with diisobutyl phthalate co-treated with butylbenzyl phthalate] affects the expression of DPYSL3 mRNA (PMID 39150890)
- [diethyl phthalate co-treated with Diethylhexyl Phthalate co-treated with diisononyl phthalate co-treated with the compound co-treated with diisobutyl phthalate co-treated with butylbenzyl phthalate] affects the expression of DRD4 mRNA (PMID 39150890)
- [Diethylhexyl Phthalate co-treated with the compound co-treated with butylbenzyl phthalate co-treated with 4-nonylphenol co-treated with 4-tert-octylphenol] results in increased expression of DROSHA mRNA (PMID 28611354)
- [Diethylhexyl Phthalate co-treated with the compound co-treated with butylbenzyl phthalate co-treated with nonylphenol co-treated with octylphenol] results in increased expression of DROSHA mRNA (PMID 33086190)
- [Diethylhexyl Phthalate co-treated with the compound co-treated with butylbenzyl phthalate co-treated with nonylphenol co-treated with octylphenol] results in increased expression of DROSHA protein (PMID 33086190)
- [diethyl phthalate co-treated with Diethylhexyl Phthalate co-treated with diisononyl phthalate co-treated with the compound co-treated with diisobutyl phthalate co-treated with butylbenzyl phthalate] affects the expression of DUSP4 mRNA (PMID 39150890)
- [diethyl phthalate co-treated with Diethylhexyl Phthalate co-treated with diisononyl phthalate co-treated with the compound co-treated with diisobutyl phthalate co-treated with butylbenzyl phthalate] affects the expression of EGR1 mRNA (PMID 39150890)
- 7-methyl-5-(1-((3-(trifluoromethyl)phenyl)acetyl)-2,3-dihydro-1H-indol-5-yl)-7H-pyrrolo(2,3-d)pyrimidin-4-amine inhibits the reaction [the compound results in increased phosphorylation of EIF2AK3 protein] (PMID 30910607)
- 4-phenylbutyric acid inhibits the reaction [the compound results in increased expression of EIF2S1 protein modified form] (PMID 26804720)
- [the compound co-treated with Nanotubes, Carbon] results in increased expression of EIF3D protein (PMID 34864091)
- [Diethylhexyl Phthalate co-treated with the compound co-treated with butylbenzyl phthalate co-treated with 4-nonylphenol co-treated with 4-tert-octylphenol] results in increased expression of EIF4E mRNA (PMID 30698749)
- [diethyl phthalate co-treated with Diethylhexyl Phthalate co-treated with diisononyl phthalate co-treated with the compound co-treated with diisobutyl phthalate co-treated with butylbenzyl phthalate] affects the expression of ELAVL2 mRNA (PMID 39150890)
- ELMO1 protein inhibits the reaction [the compound results in decreased expression of and results in decreased activity of RAC1 protein] (PMID 30350139)
- RHOG protein inhibits the reaction [the compound results in decreased expression of ELMO1 protein] (PMID 30350139)
- [diethyl phthalate co-treated with Diethylhexyl Phthalate co-treated with diisononyl phthalate co-treated with the compound co-treated with diisobutyl phthalate co-treated with butylbenzyl phthalate] affects the expression of EMB mRNA (PMID 39150890)
- [diethyl phthalate co-treated with Diethylhexyl Phthalate co-treated with diisononyl phthalate co-treated with the compound co-treated with diisobutyl phthalate co-treated with butylbenzyl phthalate] affects the expression of EMP2 mRNA (PMID 39150890)
- [diethyl phthalate co-treated with Diethylhexyl Phthalate co-treated with diisononyl phthalate co-treated with the compound co-treated with diisobutyl phthalate co-treated with butylbenzyl phthalate] affects the expression of ENC1 mRNA (PMID 39150890)
- [diethyl phthalate co-treated with Diethylhexyl Phthalate co-treated with diisononyl phthalate co-treated with the compound co-treated with diisobutyl phthalate co-treated with butylbenzyl phthalate] results in increased expression of EPAS1 mRNA (PMID 40323316)
- [diethyl phthalate co-treated with Diethylhexyl Phthalate co-treated with diisononyl phthalate co-treated with the compound co-treated with diisobutyl phthalate co-treated with butylbenzyl phthalate] affects the expression of EPHA4 mRNA (PMID 39150890)
- [diethyl phthalate co-treated with Diethylhexyl Phthalate co-treated with diisononyl phthalate co-treated with the compound co-treated with diisobutyl phthalate co-treated with butylbenzyl phthalate] affects the expression of ERMP1 mRNA (PMID 39150890)
- [bisphenol A co-treated with Diethylhexyl Phthalate co-treated with diethyl phthalate co-treated with diisononyl phthalate co-treated with di-n-octyl phthalate co-treated with the compound co-treated with butylbenzyl phthalate co-treated with diisodecyl phthalate] results in increased expression of ERN1 mRNA (PMID 37364641)
- [bisphenol A co-treated with Diethylhexyl Phthalate co-treated with diethyl phthalate co-treated with diisononyl phthalate co-treated with di-n-octyl phthalate co-treated with the compound co-treated with butylbenzyl phthalate co-treated with diisodecyl phthalate] results in increased expression of ERN1 protein (PMID 37364641)
- [diethyl phthalate co-treated with Diethylhexyl Phthalate co-treated with diisononyl phthalate co-treated with the compound co-treated with diisobutyl phthalate co-treated with butylbenzyl phthalate] affects the expression of ERRFI1 mRNA (PMID 39150890)
- [bisphenol A co-treated with Diethylhexyl Phthalate co-treated with the compound co-treated with butylbenzyl phthalate co-treated with diethyl phthalate co-treated with di-n-octyl phthalate co-treated with diisodecyl phthalate co-treated with diisononyl phthalate] results in increased expression of ESR1 protein (PMID 35739755)
- [bisphenol A co-treated with Diethylhexyl Phthalate co-treated with diethyl phthalate co-treated with diisononyl phthalate co-treated with di-n-octyl phthalate co-treated with the compound co-treated with butylbenzyl phthalate co-treated with diisodecyl phthalate] results in increased expression of ESR1 protein (PMID 37364641)
- [diethyl phthalate co-treated with Diethylhexyl Phthalate co-treated with the compound co-treated with diisononyl phthalate co-treated with diisobutyl phthalate co-treated with butylbenzyl phthalate] results in decreased expression of ESR1 mRNA (PMID 28013214)
- [bisphenol A co-treated with Diethylhexyl Phthalate co-treated with the compound co-treated with butylbenzyl phthalate co-treated with diethyl phthalate co-treated with di-n-octyl phthalate co-treated with diisodecyl phthalate co-treated with diisononyl phthalate] results in increased expression of ESR2 protein (PMID 35739755)
- [bisphenol A co-treated with Diethylhexyl Phthalate co-treated with diethyl phthalate co-treated with diisononyl phthalate co-treated with di-n-octyl phthalate co-treated with the compound co-treated with butylbenzyl phthalate co-treated with diisodecyl phthalate] results in increased expression of ESR2 protein (PMID 37364641)
- [diethyl phthalate co-treated with the compound co-treated with butylbenzyl phthalate co-treated with diisodecyl phthalate co-treated with bis(2-propylheptyl)phthalate co-treated with bisphenol A co-treated with 3,5,6-trichloro-2-pyridinol co-treated with 3-phenoxybenzoic acid co-treated with Dichlorodiphenyl Dichloroethylene] results in increased expression of ESR2 mRNA (PMID 32518293)
- [diethyl phthalate co-treated with Diethylhexyl Phthalate co-treated with diisononyl phthalate co-treated with the compound co-treated with diisobutyl phthalate co-treated with butylbenzyl phthalate] affects the expression of ESYT1 mRNA (PMID 39150890)
- [diethyl phthalate co-treated with Diethylhexyl Phthalate co-treated with diisononyl phthalate co-treated with the compound co-treated with diisobutyl phthalate co-treated with butylbenzyl phthalate] affects the expression of ETFDH mRNA (PMID 39150890)
- [diethyl phthalate co-treated with Diethylhexyl Phthalate co-treated with diisononyl phthalate co-treated with the compound co-treated with diisobutyl phthalate co-treated with butylbenzyl phthalate] affects the expression of ETV5 mRNA (PMID 39150890)
- [diethyl phthalate co-treated with Diethylhexyl Phthalate co-treated with diisononyl phthalate co-treated with the compound co-treated with diisobutyl phthalate co-treated with butylbenzyl phthalate] affects the expression of EVA1A mRNA (PMID 39150890)
- [diethyl phthalate co-treated with Diethylhexyl Phthalate co-treated with diisononyl phthalate co-treated with the compound co-treated with diisobutyl phthalate co-treated with butylbenzyl phthalate] affects the expression of EYA2 mRNA (PMID 39150890)
- [diethyl phthalate co-treated with Diethylhexyl Phthalate co-treated with diisononyl phthalate co-treated with the compound co-treated with diisobutyl phthalate co-treated with butylbenzyl phthalate] affects the expression of FAH mRNA (PMID 39150890)
- [diethyl phthalate co-treated with Diethylhexyl Phthalate co-treated with diisononyl phthalate co-treated with the compound co-treated with diisobutyl phthalate co-treated with butylbenzyl phthalate] affects the expression of FAM219A mRNA (PMID 39150890)
- [diethyl phthalate co-treated with Diethylhexyl Phthalate co-treated with diisononyl phthalate co-treated with the compound co-treated with diisobutyl phthalate co-treated with butylbenzyl phthalate] affects the expression of FAM222A mRNA (PMID 39150890)
- [diethyl phthalate co-treated with Diethylhexyl Phthalate co-treated with diisononyl phthalate co-treated with the compound co-treated with diisobutyl phthalate co-treated with butylbenzyl phthalate] affects the expression of FAR1 mRNA (PMID 39150890)
- [diethyl phthalate co-treated with the compound co-treated with diisobutyl phthalate co-treated with Diethylhexyl Phthalate co-treated with butylbenzyl phthalate co-treated with diisononyl phthalate] results in decreased expression of FAS mRNA (PMID 39947446)
- [bisphenol A co-treated with Diethylhexyl Phthalate co-treated with the compound co-treated with butylbenzyl phthalate co-treated with diethyl phthalate co-treated with di-n-octyl phthalate co-treated with diisodecyl phthalate co-treated with diisononyl phthalate] results in increased expression of FASN mRNA (PMID 35739755)
- [diethyl phthalate co-treated with Diethylhexyl Phthalate co-treated with diisononyl phthalate co-treated with the compound co-treated with diisobutyl phthalate co-treated with butylbenzyl phthalate] affects the expression of FBXL7 mRNA (PMID 39150890)
- [diethyl phthalate co-treated with Diethylhexyl Phthalate co-treated with diisononyl phthalate co-treated with the compound co-treated with diisobutyl phthalate co-treated with butylbenzyl phthalate] affects the expression of FCGR3 mRNA (PMID 39150890)
- [diethyl phthalate co-treated with Diethylhexyl Phthalate co-treated with diisononyl phthalate co-treated with the compound co-treated with diisobutyl phthalate co-treated with butylbenzyl phthalate] affects the expression of FGF11 mRNA (PMID 39150890)
- [diethyl phthalate co-treated with the compound co-treated with diisobutyl phthalate co-treated with Diethylhexyl Phthalate co-treated with butylbenzyl phthalate co-treated with diisononyl phthalate] results in increased expression of FGF2 mRNA (PMID 37021957)
- [diethyl phthalate co-treated with Diethylhexyl Phthalate co-treated with diisononyl phthalate co-treated with the compound co-treated with diisobutyl phthalate co-treated with butylbenzyl phthalate] affects the expression of FGF5 mRNA (PMID 39150890)
- [diethyl phthalate co-treated with Diethylhexyl Phthalate co-treated with diisononyl phthalate co-treated with the compound co-treated with diisobutyl phthalate co-treated with butylbenzyl phthalate] results in increased expression of FGF9 mRNA (PMID 40323316)
- [diethyl phthalate co-treated with Diethylhexyl Phthalate co-treated with diisononyl phthalate co-treated with the compound co-treated with diisobutyl phthalate co-treated with butylbenzyl phthalate] affects the expression of FGFR2 mRNA (PMID 39150890)
- [diethyl phthalate co-treated with Diethylhexyl Phthalate co-treated with diisononyl phthalate co-treated with the compound co-treated with diisobutyl phthalate co-treated with butylbenzyl phthalate] affects the expression of FHL2 mRNA (PMID 39150890)
- [Diethylhexyl Phthalate co-treated with the compound co-treated with butylbenzyl phthalate co-treated with 4-nonylphenol co-treated with 4-tert-octylphenol] results in decreased expression of FKBP4 mRNA (PMID 30698749)
- [diethyl phthalate co-treated with the compound co-treated with butylbenzyl phthalate co-treated with diisodecyl phthalate co-treated with bis(2-propylheptyl)phthalate co-treated with bisphenol A co-treated with 3,5,6-trichloro-2-pyridinol co-treated with 3-phenoxybenzoic acid co-treated with Dichlorodiphenyl Dichloroethylene] results in increased expression of FKBP5 mRNA (PMID 32518293)
- [diethyl phthalate co-treated with Diethylhexyl Phthalate co-treated with diisononyl phthalate co-treated with the compound co-treated with diisobutyl phthalate co-treated with butylbenzyl phthalate] affects the expression of FLCN mRNA (PMID 39150890)
- [diethyl phthalate co-treated with Diethylhexyl Phthalate co-treated with diisononyl phthalate co-treated with the compound co-treated with diisobutyl phthalate co-treated with butylbenzyl phthalate] affects the expression of FOSB mRNA (PMID 39150890)
- [Diethylhexyl Phthalate co-treated with diethyl phthalate co-treated with the compound co-treated with butylbenzyl phthalate co-treated with diisononyl phthalate co-treated with diisobutyl phthalate] results in decreased expression of FSHB protein (PMID 34597818)
- ginsenoside Rg1 inhibits the reaction [the compound results in increased expression of FSHB protein] (PMID 33331133)
- [diethyl phthalate co-treated with Diethylhexyl Phthalate co-treated with the compound co-treated with diisononyl phthalate co-treated with diisobutyl phthalate co-treated with butylbenzyl phthalate] results in decreased expression of FSHR mRNA (PMID 28013214)
- ginsenoside Rg1 inhibits the reaction [the compound results in decreased expression of FSHR protein] (PMID 33331133)
- [diethyl phthalate co-treated with Diethylhexyl Phthalate co-treated with diisononyl phthalate co-treated with the compound co-treated with diisobutyl phthalate co-treated with butylbenzyl phthalate] affects the expression of FZD2 mRNA (PMID 39150890)
- [diethyl phthalate co-treated with Diethylhexyl Phthalate co-treated with diisononyl phthalate co-treated with the compound co-treated with diisobutyl phthalate co-treated with butylbenzyl phthalate] affects the expression of FZD8 mRNA (PMID 39150890)
- [the compound co-treated with Nanotubes, Carbon] results in decreased expression of G6PC1 protein (PMID 38285958)
- [diethyl phthalate co-treated with Diethylhexyl Phthalate co-treated with diisononyl phthalate co-treated with the compound co-treated with diisobutyl phthalate co-treated with butylbenzyl phthalate] affects the expression of GADD45A mRNA (PMID 39150890)
- [diethyl phthalate co-treated with Diethylhexyl Phthalate co-treated with diisononyl phthalate co-treated with the compound co-treated with diisobutyl phthalate co-treated with butylbenzyl phthalate] affects the expression of GALNT4 mRNA (PMID 39150890)
- [diethyl phthalate co-treated with Diethylhexyl Phthalate co-treated with diisononyl phthalate co-treated with the compound co-treated with diisobutyl phthalate co-treated with butylbenzyl phthalate] affects the expression of GANAB mRNA (PMID 39150890)
- [the compound co-treated with Ovalbumin] results in increased phosphorylation of GATA3 protein (PMID 38157815)
- olcegepant inhibits the reaction [[the compound co-treated with Ovalbumin] results in increased phosphorylation of GATA3 protein] (PMID 38157815)
- [bisphenol A co-treated with Diethylhexyl Phthalate co-treated with diethyl phthalate co-treated with diisononyl phthalate co-treated with di-n-octyl phthalate co-treated with the compound co-treated with butylbenzyl phthalate co-treated with diisodecyl phthalate] results in decreased expression of GATA4 mRNA (PMID 37364641)
- [diethyl phthalate co-treated with Diethylhexyl Phthalate co-treated with diisononyl phthalate co-treated with the compound co-treated with diisobutyl phthalate co-treated with butylbenzyl phthalate] affects the expression of GATA4 mRNA (PMID 39150890)
- [bisphenol A co-treated with Diethylhexyl Phthalate co-treated with diethyl phthalate co-treated with diisononyl phthalate co-treated with di-n-octyl phthalate co-treated with the compound co-treated with butylbenzyl phthalate co-treated with diisodecyl phthalate] results in decreased expression of GCLC mRNA (PMID 37364641)
- [diethyl phthalate co-treated with Diethylhexyl Phthalate co-treated with diisononyl phthalate co-treated with the compound co-treated with diisobutyl phthalate co-treated with butylbenzyl phthalate] affects the expression of GDF15 mRNA (PMID 39150890)
- alpha-cyano-(3,4-dihydroxy)-N-benzylcinnamide inhibits the reaction [the compound results in increased expression of GFAP protein] (PMID 35278568)
- [bisphenol A co-treated with Diethylhexyl Phthalate co-treated with the compound co-treated with butylbenzyl phthalate co-treated with diethyl phthalate co-treated with di-n-octyl phthalate co-treated with diisodecyl phthalate co-treated with diisononyl phthalate] results in increased expression of GGT1 protein (PMID 35739755)
- [diethyl phthalate co-treated with Diethylhexyl Phthalate co-treated with diisononyl phthalate co-treated with the compound co-treated with diisobutyl phthalate co-treated with butylbenzyl phthalate] results in increased expression of GJA1 mRNA (PMID 40323316)
- ginsenoside Rg1 inhibits the reaction [the compound results in decreased expression of GJA1 mRNA] (PMID 33331133)
- ginsenoside Rg1 inhibits the reaction [the compound results in decreased expression of GJA1 protein] (PMID 33331133)
- [bisphenol A co-treated with Diethylhexyl Phthalate co-treated with the compound co-treated with butylbenzyl phthalate co-treated with diethyl phthalate co-treated with di-n-octyl phthalate co-treated with diisodecyl phthalate co-treated with diisononyl phthalate] results in increased expression of GK mRNA (PMID 35739755)
- [diethyl phthalate co-treated with Diethylhexyl Phthalate co-treated with diisononyl phthalate co-treated with the compound co-treated with diisobutyl phthalate co-treated with butylbenzyl phthalate] affects the expression of GLIPR2 mRNA (PMID 39150890)
- [diethyl phthalate co-treated with Diethylhexyl Phthalate co-treated with diisononyl phthalate co-treated with the compound co-treated with diisobutyl phthalate co-treated with butylbenzyl phthalate] affects the expression of GLS mRNA (PMID 39150890)
- [bisphenol A co-treated with Diethylhexyl Phthalate co-treated with diethyl phthalate co-treated with diisononyl phthalate co-treated with di-n-octyl phthalate co-treated with the compound co-treated with butylbenzyl phthalate co-treated with diisodecyl phthalate] results in decreased expression of GLS2 mRNA (PMID 37364641)
- [diethyl phthalate co-treated with Diethylhexyl Phthalate co-treated with diisononyl phthalate co-treated with the compound co-treated with diisobutyl phthalate co-treated with butylbenzyl phthalate] affects the expression of GMEB1 mRNA (PMID 39150890)
- [bisphenol A co-treated with Diethylhexyl Phthalate co-treated with the compound co-treated with butylbenzyl phthalate co-treated with diethyl phthalate co-treated with di-n-octyl phthalate co-treated with diisodecyl phthalate co-treated with diisononyl phthalate] results in increased expression of GOT1 protein (PMID 35739755)
- [the compound co-treated with Nanotubes, Carbon] results in increased expression of GOT1 protein (PMID 38285958)
- [diethyl phthalate co-treated with Diethylhexyl Phthalate co-treated with diisononyl phthalate co-treated with the compound co-treated with diisobutyl phthalate co-treated with butylbenzyl phthalate] affects the expression of GPCPD1 mRNA (PMID 39150890)
- [diethyl phthalate co-treated with Diethylhexyl Phthalate co-treated with diisononyl phthalate co-treated with the compound co-treated with diisobutyl phthalate co-treated with butylbenzyl phthalate] affects the expression of GPD1 mRNA (PMID 39150890)
- [bisphenol A co-treated with Diethylhexyl Phthalate co-treated with the compound co-treated with butylbenzyl phthalate co-treated with diethyl phthalate co-treated with di-n-octyl phthalate co-treated with diisodecyl phthalate co-treated with diisononyl phthalate] results in increased expression of GPER1 protein (PMID 35739755)

Compound: Dibutyl Phthalate (MeSH D003993)
